MNXR173678: R09314

Reaction: FMNH2 (MNXM1107623) + 5-deoxy-dihydrokalafungin (MNXM730789) + O2 (MNXM735438) = FMN (MNXM1364147) + Dihydrokalafungin (MNXM3977) + H2O (WATER)
Not balanced or not checked.
Compounds:
- FMNH2 (MNXM1107623; chebi:57618), C17H21N4O9P, charge -2, SMILES CC1=C(C)C=C2C(=C1)NC1=C(NC(=O)NC1=O)N2C[C@H](O)[C@H](O)[C@H](O)COP(=O)([O-])[O-]
- 5-deoxy-dihydrokalafungin (MNXM730789; metacycM:CPD1A0-6112), C16H15O5, charge -1, SMILES C[C@H]1O[C@H](CC(=O)[O-])CC2=CC3=C(C(O)=CC=C3)C(O)=C21
- O2 (MNXM735438; chebi:15379), O2, charge 0, SMILES O=O
- FMN (MNXM1364147; chebi:17621), C17H21N4O9P, charge 0, SMILES CC1=C(C)C=C2C(=C1)N=C1C(=O)NC(=O)N=C1N2C[C@H](O)[C@H](O)[C@H](O)COP(=O)(O)O
- Dihydrokalafungin (MNXM3977; chebi:31491), C16H14O6, charge 0, SMILES C[C@H]1O[C@H](CC(=O)O)CC2=C1C(=O)C1=C(C=CC=C1O)C2=O
- H2O (WATER; mnx:WATER), H2O, charge 0, SMILES [H]O[H]
EC numbers: 1.14.14.-

The same reaction in each source database:
- ModelSEED rxn16163 (R09314): O2 + FMNH2 + 5-Deoxodihydrokalafungin = H2O + FMN + 2 H+ + Dihydrokalafungin
